# acrosin
Class: enzyme
Family: S1: Chymotrypsin
Genes: human ACR; mouse Acr; rat Acr

Ligands:
compound 9 [PMID: 3514912] (inhibitor, inhibition; pIC50 8.5; human; PMID 3514912)